Down Regulation, GSS and GSTs gene leads to Glutathione homeostasis
Key event relationship 1376, AOP-Wiki
Upstream event: Down Regulation, GSS and GSTs gene
Downstream event: Glutathione homeostasis

Part of:
- Perturbation of cholesterol and glutathione homeostasis leading to hepatotoxicity: Integrated multi-OMICS approach for building AOP (AOP 209)